6-O-acetyl-beta-D-Glc-(1->4)-beta-D-Glc-(1->3)-alpha-D-Gal-PP-Und (cpd47355) in ModelSEED biochemistry

formula C75H122O23P2, charge -2, mass 1453.722; SMILES C/C=C(/C)CC/C=C(/C)CC/C=C(/C)CC/C=C(/C)CC/C=C(/C)CC/C=C(/C)CC/C=C(/C)CC/C=C(/C)CC/C=C(\C)CC/C=C(\C)CC/C=C(\C)COP(=O)([O-])OP(=O)([O-])O[C@H]1O[C@H](CO)[C@H](O)[C@H](O[C@@H]2O[C@H](CO)[C@@H](O[C@@H]3O[C@H](COC(C)=O)[C@@H](O)[C@H](O)[C@H]3O)[C@H](O)[C@H]2O)[C@H]1O; InChIKey HXYSVNKIZUHVLM-AJZLPWSQSA-L

Synonyms: 6-O-acetyl-beta-D-glucosyl-(1->4)-beta-D-glucosyl-(1->3)-alpha-D-galactosyl-diphosphoundecaprenol; acetylglucosyl-glucosyl-galactosyl-diphosphoundecaprenol

MetaCyc CPD-23225

Formed in:
- Acetyl-CoA + beta-D-Glc-(1->4)-beta-D-Glc-(1->3)-alpha-D-Gal-diphosphoundecaprenol <=> CoA + 6-O-acetyl-beta-D-Glc-(1->4)-beta-D-Glc-(1->3)-alpha-D-Gal-PP-Und (rxn59629)
Consumed in:
- UDP-glucose + 6-O-acetyl-beta-D-Glc-(1->4)-beta-D-Glc-(1->3)-alpha-D-Gal-PP-Und <=> UDP + H+ + D-Glc-(1->4)-6-O-acetyl-beta-D-Glc-(1->4)-beta-D-Glc-(1->3)-alpha-D-Gal-PP-Und (rxn60396)